Relations of Homo sapiens PTPN11 in PhosphoSitePlus, through Pathway Commons

PTPN11 has its phosphorylation controlled by ALK [PMID 8041791, 11684012, 12531430, 12721296, 15710330, 16094384 and 65 more]; FLT3 [PMID 15592455, 15951569, 16464493, 16493040, 16497976, 16946300 and 45 more]; FYN [PMID 8041791, 11684012, 12531430, 12721296, 15710330, 16250012 and 33 more]; PRKACA [PMID 25802336]; PRKCA [PMID 11781100, 17287340, 19574224, 20053726, 20686112, 21712546 and 3 more]; PRKCB [PMID 11781100, 17287340, 19574224, 20053726, 20686112, 21712546 and 3 more]; PRKCH [PMID 11781100, 17287340, 19574224, 20053726, 20686112, 21712546 and 3 more]; SYK [PMID 8041791, 11684012, 12531430, 12721296, 15710330, 16250012 and 33 more].
PTPN11 has its state changed by FYN [PMID 7523381, 8041791, 11684012, 12531430, 12721296, 12923167 and 35 more].